Caption: Effect of PBM through cAMP and ROS. 1—Light is absorbed by mitochondrial CCO. 2—ROS is produced and the ROS can activate Src and PI3K/Akt pathway. 3—ATP production is increased. 4—Adenyl cyclase converts ATP to cAMP. And the second messenger cAMP can activate PKA and Ras further leading to SIRT1 and ERK signaling
Paper: The Molecular Mechanisms of Action of Photobiomodulation Against Neurodegenerative Diseases: A Systematic Review. Mayukha Bathini, et al. Cell Mol Neurobiol. 2022;42(4):955-971. PMC8942959, F3
Pathway figure: Molecular Mechanisms of Action of Photobiomodulation Against Neurodegenerative Diseases: A Systematic Review
